uba1
Schizosaccharomyces pombe, Gene Ontology annotations (PomBase)

Regulator gene: SPBC1604.21c, ubiquitin-activating enzyme E1

Targets (2):
- ubi4 (SPBC337.08c), ubiquitin: target of ubiquitin activating enzyme activity, experiment, PMID 23416107
- ubc4 (SPBC119.02), ubiquitin-conjugating enzyme Ubc4: target of ubiquitin activating enzyme activity, direct assay, PMID 25165823
